Number of genes including those downstream of HIF-1 signaling pathway were up-regulated in the pancreas in response to HFD
A Novel Dual Eigen-Analysis of Mouse Multi-Tissues’ Expression Profiles Unveils New Perspectives into Type 2 Diabetes. Lei M. Li, et al. Sci Rep. 2017;7:5044. PMC5506042, Figure 6

A number of genes including those downstream of HIF-1 signaling pathway were up-regulated in the pancreas in response to HFD. The sorted loadings of pancreatic HFD gene eigenvector demonstrated that the exposure to HFD (A) upregulated the genes downstream of the KEGG HIF-1 signaling pathway (B) Most of these genes are related to increasing oxygen delivery including angiogenesis whereas some others are related to regulation of proliferation and anti-apoptosis. Genes related to angiogenesis other than those in the KEGG HIF-1 signaling pathway such as Ang were also examined, including Adipoq, Cav1 and Ptgis, and others from the Biological Processes of Gene Ontology (GO): Positive Regulation of Angiogenesis and Vasculogenesis. The top ranked gene Car3 in the HFD gene eigenvector was reported to be a target of HIF-1signaling pathway. (C) Whether this kind of up-regulation attributed, at least in part, to the subsequent over-secretion of insulin from the pancreas that results in hyperinsulinemia is worth of future investigations.

Text mining of the figure suggests these Homo sapiens genes: IMPACT, FGF1, C3, ECM1, BTG1, BCL2, ANGPTL4, TIMP2, TIMP4, TIMP3, SERPINE2, EPS15, EFEMP1, KDR, CAV1, BNIP3, TGFBI, TGFBR3, PTGIS, NRP1, ADIPOQ, CDKN1A, CDKN1B, TGFBR2, WT1, TIPARP
